Equation: aklavinone + NADP(+) = aklaviketone + NADPH + 2 H(+)
Left side:
- aklavinone: CHEBI:31181; formula C22H20O8, charge 0; SMILES CC[C@@]1(O)C[C@H](O)c2c(cc3c(c2O)C(=O)c2c(O)cccc2C3=O)[C@H]1C(=O)OC
- NADP(+) [NADP(3−)]: CHEBI:58349; formula C21H25N7O17P3, charge -3; SMILES NC(=O)c1ccc[n+]([C@@H]2O[C@H](COP(=O)([O-])OP(=O)([O-])OC[C@H]3O[C@@H](n4cnc5c(N)ncnc54)[C@H](OP(=O)([O-])[O-])[C@@H]3O)[C@@H](O)[C@H]2O)c1
Right side:
- aklaviketone [aklaviketone(1−)]: CHEBI:77994; formula C22H17O8, charge -1; SMILES CC[C@@]1(O)CC(=O)c2c(cc3c(c2[O-])C(=O)c2c(O)cccc2C3=O)[C@H]1C(=O)OC
- NADPH [NADPH(4−)]: CHEBI:57783; formula C21H26N7O17P3, charge -4; SMILES NC(=O)C1=CN([C@@H]2O[C@H](COP(=O)([O-])OP(=O)([O-])OC[C@H]3O[C@@H](n4cnc5c(N)ncnc54)[C@H](OP(=O)([O-])[O-])[C@@H]3O)[C@@H](O)[C@H]2O)C=CC1
- 2 x H(+) [hydron]: CHEBI:15378; formula H, charge 1; SMILES [H+]
Reaction SMILES (left to right): CC[C@@]1(O)C[C@H](O)C2=C(O)/C3=C(/C=C/2[C@H]1C(=O)OC)C(=O)C1=C(C3=O)C(O)=CC=C1.NC(=O)C1=CC=C[N+]([C@@H]2O[C@H](COP(=O)([O-])OP(=O)([O-])OC[C@H]3O[C@@H](N4C=NC5=C4N=CN=C5N)[C@H](OP(=O)([O-])[O-])[C@@H]3O)[C@@H](O)[C@H]2O)=C1>>CC[C@@]1(O)CC(=O)C2=C(/C=C3/C(=O)C4=C(C(=O)/C3=C/2[O-])C(O)=CC=C4)[C@H]1C(=O)OC.NC(=O)C1=CN([C@@H]2O[C@H](COP(=O)([O-])OP(=O)([O-])OC[C@H]3O[C@@H](N4C=NC5=C4N=CN=C5N)[C@H](OP(=O)([O-])[O-])[C@@H]3O)[C@@H](O)[C@H]2O)C=CC1.[H+].[H+]
Status: approved, chemically balanced.

Enzymes curated in Swiss-Prot (1 proteins, 1 organisms):
- Streptomyces sp. (strain C5): dauE (Q53882; experimental; PMID:8655529)

Literature: PMID:8655529

Enzyme classification: EC 1.1.1.362, aklaviketone reductase
Cross-references: MetaCyc RXN-14818; KEGG R06682
Rhea entry RHEA:37411.
